# The Voltage-gated Ion Channel (VIC) Superfamily (TC 1.A.1) (part 6 of 6)

Transporter Classification Database family. Class 1: Channels/Pores; subclass 1.A: α-Type Channels. Superfamily: VIC Superfamily. 287 transport systems.

1.A.1.16.7  Small conductance calcium-activated potassium channel protein 3 of 736 aas and 6 TMSs, SK3 or KCNN3. It forms a voltage-independent potassium channel, activated by intracellular calcium (Bauer et al. 2019). Activation is followed by membrane hyperpolarization and is thought to regulate neuronal excitability by contributing to the slow component of synaptic after-hyperpolarization. The channel is blocked by apamin. Contrary to its bradycardic effect in the sinus node, blockage of its current by apamin accelerates ventricular automaticity and causes repeated, nonsustained, ventricular tachycardia in normal ventricles. Ryanodine receptor 2 blockage reversed the apamin effects on ventricular automaticity (Wan et al. 2019). Dextran sodium sulfate treatment causes loss of transient relaxation due to downregulation of SK3 channels and may increase contractile responses due to increased Ca2+ sensitization of smooth muscle cells via protease-activated receptor_1 (PAR1) [TC# P25116; TC# 9.A.14.13.37] activation (Sung et al. 2022). The specificity of Ca2+-activated K+ channel modulation in atherosclerosis and aerobic exercise training has been discussed (Mokelke et al. 2022). Small conductance calcium-activated potassium (SK) channel-positive modulators prevent ferroptosis and excitotoxicity in neuronal cells (Zhang et al. 2024). TRPV4-KCa2.3 coupling enhancers are novel therapeutic agents for hypertension (Yang et al. 2025).
Example: KCNN3 of Homo sapiens [Eukaryota, Metazoa, Chordata]
Substrates: potassium(1+)
Protein: KCNN3 (Q9UGI6) - Small conductance calcium-activated potassium channel protein 3 - Homo sapiens (Human) - 7 TMS - Membrane / Multi-pass membrane protein

1.A.1.16.8  Small conductance plasma membrane calcium-activated potassium channel of 553 aas and 6 TMSs (Paul et al. 2021).
Example: BK channel of Leishmania donovani [Eukaryota, Euglenozoa]
Substrates: potassium(1+)
Protein: TPP46238 - TPP46238.1 Ion channel family protein - Leishmania donovani - 6 TMS

1.A.1.17.1  The archaeal voltage-regulated K+ channel (Ruta et al., 2003)ArchaeaK+ channel protein of Aeropyrum pernix
Substrates: potassium(1+)
Protein: APE_0955 (Q9YDF8) - Voltage-gated potassium channel - Aeropyrum pernix (strain ATCC 700893 / DSM 11879 / JCM 9820 / NBRC 100138 / K1) - 5 TMS - Cell membrane / Multi-pass membrane protein
Structures: 1ORQ, 1ORS, 2A0L, 2KYH, 6UWM
PMIDs: 10382966, 12629550, 12721618
Pfam: PF07885

1.A.1.17.2  Voltage-gated K+ channel, Kv (Santos et al., 2008).
Example: Kv of Listeria monocytogenes (Q8Y5K1) [Bacteria]
Substrates: potassium(1+)
Protein: Q8Y5K1 - Lmo2059 protein - Listeria monocytogenes - 6 TMS - Cell outer membrane / Peripheral membrane protein
Structures: 4H33, 4H37
PMIDs: 11679669
Pfam: PF07885

1.A.1.18.1  The two-pore domain potassium channel, TRESK-1 (Czirjak et al., 2004) (provides the background K+ current in mouse DRG neurons (Dobler et al., 2007)) TRESK (TWIK-related spinal cord K+ channel) is reversibly activated by the calcium/calmodulin-dependent protein phosphatase, calcineurin, and Czirjak et al. (Czirjak et al. 2008) reported that 14-3-3 proteins which directly bind to the intracellular loop to TRESK and control the kinetics of the calcium-dependent regulation. AnimalsTRESK-1 of Mus musculus (AAQ91836)
Substrates: potassium(1+)
Protein: Kcnk18 (Q6VV64) - Potassium channel subfamily K member 18 - Mus musculus (Mouse) - 6 TMS - Membrane / Multi-pass membrane protein
PMIDs: 14981085, 16192517, 16141072, 15489334, 16569637
Pfam: PF07885

1.A.1.18.2  TRESK-2 or potassium channel subfamily K member 18 of 348 aas and 6 TMSs. TRESK-2 is a functional member of the K(2P) channel family and contributes to the background K+ conductance in many types of cells (Kang et al. 2004). The distal short intracellular C-terminal region (iCtr) following the fourth TMS is a major positive determinant of TRESK function (Debreczeni et al. 2023). Cloxyquin activates hTRESK by allosteric modulation of the selectivity filter (Schreiber et al. 2023). Two small molecules (Q6F and Q5F) are activators that affect TREK1 by increasing its open probability in single-channel current measurements. The ligands increase the probability of permeation by modulating the dynamics of carbonyl flipping, influenced by a threonine residue at the bottom of the selectivity filter (Mendez-Otalvaro et al. 2024).
Example: TRESK-2 of Homo sapiens [Eukaryota, Metazoa, Chordata]
Substrates: potassium(1+)
Protein: NP_862823.1 - potassium channel subfamily K member 18 - Homo sapiens - 5 TMS

1.A.1.19.1  Sperm-associated cation channel, CatSper (6 TMS Ca2+ channel) CatSper1 (channel subunit) CatSper3 (associated subunit) CatSper4 (associated subunit) CatSperβ (associated subunit) (Liu et al., 2007). MammalsCatSper of Homo sapiens CatSper1 (Q96P76) CatSper3 (Q86XQ3) CatSper4 (Q7RTX7) CatSperβ (Q9H7T0)
Substrates: calcium(2+)
Proteins: CATSPER4 (Q7RTX7) - Cation channel sperm-associated protein 4 - Homo sapiens (Human) - 5 TMS - Cell projection / Multi-pass membrane protein; CATSPER1 (Q8NEC5) - Cation channel sperm-associated protein 1 - Homo sapiens (Human) - 8 TMS - Cell projection / Multi-pass membrane protein; CATSPERB (Q9H7T0) - Cation channel sperm-associated auxiliary subunit beta - Homo sapiens (Human) - 1 TMS - Membrane / Multi-pass membrane protein; CATSPERG (Q6ZRH7) - Cation channel sperm-associated auxiliary subunit gamma - Homo sapiens (Human) - 2 TMS - Membrane / Single-pass type I membrane protein; CATSPERD (Q86XM0) - Cation channel sperm-associated auxiliary subunit delta - Homo sapiens (Human) - 3 TMS; CATSPER3 (Q86XQ3) - Cation channel sperm-associated protein 3 - Homo sapiens (Human) - 5 TMS - Cell projection / Multi-pass membrane protein; B1AQM6 - Cation channel sperm-associated protein subunit epsilon - Homo sapiens (Human) - 4 TMS; CATSPERZ (Q9NTU4) - Cation channel sperm-associated auxiliary subunit zeta - Homo sapiens (Human); EFCAB9 (A8MZ26) - EF-hand calcium-binding domain-containing protein 9 - Homo sapiens (Human) - 1 TMS; Slco6c1 (Q3V161) - Solute carrier organic anion transporter family member 6C1 - Mus musculus (Mouse) - 12 TMS
OMIM: 606389, 609121, 611169
PMIDs: 11595941, 16554811, 15489334, 14688170, 16625279, 16740636, 17347248, 16710414, 12932298, 14702039, 17081983
Pfam: PF00520

1.A.1.19.2  Sperm-associated cation channel, CatSper2 (6 TMS Ca2+ channel)MammalsCatSper2 of Homo sapiens (26051223)
Substrates: calcium(2+)
Protein: CATSPER2 (Q96P56) - Cation channel sperm-associated protein 2 - Homo sapiens (Human) - 5 TMS - Cell projection / Multi-pass membrane protein
OMIM: 607249, 611102
PMIDs: 11675491, 15489334, 12825070, 16740636, 17098888, 17347248
Pfam: PF00520

1.A.1.19.3  Cation channel of sperm 1, CatSper1 (channel subunit) CatSper3 (associated subunit) CatSper4 (associated subunit) CatSperβ (associated subunit) (Liu et al., 2007). AnimalsCatSper of Mus musculus CatSper1 (Q91ZR5) CatSper3 (Q86XQ3) CatSper4 (Q8BVN3) CatSperβ (Q8C0R2)
Substrates: calcium(2+)
Proteins: Catsperb (A2RTF1) - Cation channel sperm-associated auxiliary subunit beta - Mus musculus (Mouse) - 3 TMS - Membrane / Multi-pass membrane protein; Catsper3 (Q80W99) - Cation channel sperm-associated protein 3 - Mus musculus (Mouse) - 5 TMS - Cell projection / Multi-pass membrane protein; Catsper4 (Q8BVN3) - Cation channel sperm-associated protein 4 - Mus musculus (Mouse) - 6 TMS - Cell projection / Multi-pass membrane protein; Catsper1 (Q91ZR5) - Cation channel sperm-associated protein 1 - Mus musculus (Mouse) - 7 TMS - Cell projection / Multi-pass membrane protein; Catsperg2 (C6KI89) - Cation channel sperm-associated auxiliary subunit gamma 2 - Mus musculus (Mouse) - 1 TMS - Membrane / Single-pass type I membrane protein; Catsperd (E9Q9F6) - Cation channel sperm-associated auxiliary subunit delta - Mus musculus (Mouse) - 3 TMS - Cell projection / Single-pass type I membrane protein
PMIDs: 11595941, 15930155, 14657352, 14688170, 16036917, 16467839, 17174296, 17478420, 17347248, 17227845, 19516020, 16141072, 15489334, 19468303, 16107607, 17344468
Pfam: PF00520

1.A.1.20.1  K+ voltage-gated ether-a-go-go-related channel, H-ERG (Erg1) subunit Kv11.1 (long QT syndrome type 2) (Gong et al., 2006) (forms a heteromeric K+ channel regulating cardiac repolarization, neuronal firing frequency and neoplastic cell growth. Oligomerization is due to N-terminal interactions between two splice variants, hERG1a and hERG1b (Phartiyal et al., 2007))MammalsH-ERG of Homo sapiens (Q12809)
Substrates: potassium(1+), potassium(1+)
Protein: KCNH2 (Q12809) - Voltage-gated inwardly rectifying potassium channel KCNH2 - Homo sapiens (Human) - 7 TMS - Membrane / Multi-pass membrane protein
Structures: 1BYW, 1UJL, 2L0W, 2L1M, 2L4R, 2LE7, 4HP9, 4HQA, 2N7G, 5VA1, 5VA2, 5VA3
OMIM: 152427, 609620
PMIDs: 8159766, 9600240, 11374908, 12431979, 9351462, 9351446, 9765245, 15489334, 12063277, 10837251, 9230439, 10219239, 19690332, 9845367, 7889573, 8914737, 8635257, 8877771, 9024139, 9693036, 9544837, 9452080, 10086971, 10220144, 10187793, 10517660, 10735633, 10973849, 10790218, 10862094, 11170080, 12062363, 11997281, 12354768, 12621127, 14676148, 15051636, 15828882, 16922724
Pfam: PF00027, PF00520, PF00989

1.A.1.20.2  Erg2 (Kv11.2) K+ channel with slowly activating delayed rectifier (expressed only in the nervous system) (Shi et al., 1997)AnimalsErg2 of Rattus norvegicus (O54853)
Substrates: potassium(1+)
Protein: Kcnh6 (O54853) - Voltage-gated inwardly rectifying potassium channel KCNH6 - Rattus norvegicus (Rat) - 5 TMS - Membrane / Multi-pass membrane protein
PMIDs: 9390998, 10718922, 11212207, 11425889
Pfam: PF00027, PF00520, PF00989

1.A.1.20.3  Erg3 (Kv11.3) K+ channel with a large transient current at positive potentials (expressed only in the nervous system) (Shi et al., 1997). AnimalsErg3 of Rattus norvegicus (O54852)
Substrates: potassium(1+)
Protein: Kcnh7 (O54852) - Voltage-gated inwardly rectifying potassium channel KCNH7 - Rattus norvegicus (Rat) - 7 TMS - Membrane / Multi-pass membrane protein
PMIDs: 9390998, 10718922, 11212207
Pfam: PF00027, PF00520, PF08447

1.A.1.20.4  K+ voltage-gated channel, rEAG1; Kv 10.1; rat ether a go-go channel 1 (962 aas). Blocked by Cs+, Ba2+ and quinidine (Schwarzer et al., 2008)
Example: EAG1 of Rattus norvegicus (Q63472) [Animals]
Substrates: potassium(1+)
Protein: Kcnh1 (Q63472) - Voltage-gated delayed rectifier potassium channel KCNH1 - Rattus norvegicus (Rat) - 7 TMS - Membrane / Multi-pass membrane protein
Structures: 5k7l, 6PBX, 6PBY
PMIDs: 7925287, 9400421, 9722534, 10718922
Pfam: PF00027, PF00520, PF00989

1.A.1.20.5  Potassium voltage-gated channel subfamily H member 3 (Brain-specific eag-like channel 1, BEC1) (Ether-a-go-go-like potassium channel 2) (ELK channel 2, ELK2) (Voltage-gated potassium channel subunit, Kv12.2). Deletion causes hippocampal hyperexcitability and epilepsy (Zhang et al. 2010). A selective inhibitor is ASP2905 (Takahashi et al. 2017). Voltage-sensor movements in the Eag Kv channel under an applied electric field have been measured (Mandala and MacKinnon 2022).
Example: KCNH3 of Homo sapiens [Eukaryota, Metazoa, Chordata]
Substrates: potassium(1+)
Protein: KCNH3 (Q9ULD8) - Voltage-gated inwardly rectifying potassium channel KCNH3 - Homo sapiens (Human) - 7 TMS - Membrane / Multi-pass membrane protein
PMIDs: 10455180, 10574462
Pfam: PF00027, PF00520

1.A.1.20.6  Cyclic nucleotide-binding, voltage-gated, Mg2+-dependent, CaMKII-regulated K+ channel, Eag. Eag recruits CASK (TC# 9.B.106.3.2) to the plasma membrane; forms a heterotetramer (Liu et al. 2010). Phosphorylation is catalyzed by CaMKII (TC# 8.A.104.1.11)
Example: Eag of Drosophila melanogaster [Eukaryota, Metazoa, Arthropoda]
Substrates: potassium(1+)
Protein: eag (Q02280) - Potassium voltage-gated channel protein eag - Drosophila melanogaster (Fruit fly) - 7 TMS - Membrane / Multi-pass membrane protein
Structures: 5FG8, 5H9B, 5HU3

1.A.1.20.7  Cyclic nucleotide-gated K+ channel, CNGC or CNG1 of 894 aas and 6 TMSs (Wheeler and Brownlee 2008).
Example: CNG1 of Chlamydomonas reinhardtii [Viridiplantae, Chlorophyta]
Substrates: potassium(1+)
Protein: A8IYM3 - Predicted protein - Chlamydomonas reinhardtii - 6 TMS

1.A.1.20.8  Aureochrome 1-like protein of 370 aas and a probable C-terminal 2 TMS ion channel domain.
Example: Eukaryota Raphidophyceae Aureochrome 1 of Chattonella antiqua
Substrates: ion

1.A.1.20.9  Potassium voltage-gated channel subfamily H member 5 of 988 aas and 6 TMSs, EAG2 or KCNH5. This pore-forming α-subunit of voltage-gated potassium channel elicits a non-inactivating outward rectifying current. The channel properties may be modulated by cAMP and subunit assembly (Bauer and Schwarz 2018).
Example: Eag2 of Homo sapiens [Eukaryota, Metazoa, Chordata]
Substrates: potassium(1+)
Protein: KCNH5 (Q8NCM2) - Voltage-gated delayed rectifier potassium channel KCNH5 - Homo sapiens (Human) - 7 TMS - Membrane / Multi-pass membrane protein

1.A.1.20.10  The KCNH1 K+ channel protein of 989 aas and 6 TMSs. Tian et al. 2023 expanded the phenotypic spectrum of KCNH1 and explored the correlations between epilepsy and molecular sub-regional locations. They found two novel missense variants of KCNH1 in three individuals with isolated FS/epilepsy. Variants caused a spectrum of epileptic disorders ranging from a benign form of genetic isolated epilepsy/FS to intractable form of epileptic encephalopathy. The genotypes and variant locations helped explain the phenotypic variation of patients with KCNH1 variants (Tian et al. 2023).
Example: KCNH1 of Homo sapiens [Eukaryota, Metazoa, Chordata]
Substrates: potassium(1+)
Protein: KCNH1 (O95259) - Voltage-gated delayed rectifier potassium channel KCNH1 - Homo sapiens (Human) - 7 TMS - Cell membrane / Multi-pass membrane protein
Structures: 5J7E

1.A.1.21.1  K+- and Na+-conducting NaK channel (3-D structure solves with Na+ and K+) (Shi et al., 2006)
Example: NaK channel of Bacillus cereus (2AHYB) (Q81HW2) [Bacteria]
Substrates: sodium(1+), potassium(1+)
Protein: EJ379_RS03425 (Q81HW2) - Potassium channel protein - Bacillus cereus (strain ATCC 14579 / DSM 31) - 2 TMS - Cell membrane / Multi-pass membrane protein
Structures: 2AHY, 2AHZ, 2Q67, 2Q68, 2Q69, 2Q6A, 3E83, 3E86, 3E89, 3E8B, 3E8F, 3E8G, 3E8H, 3K03, 3K04, 3K06, 3K08, 3K0D, 3K0G, 3T1C, 3T2M, 3T4D, 3T4Z, 3TCU, 3TET, 4PDL, 4PDM, 4PDR, 4PDV, 4R50, 4R6Z, 4R7C, 4R8C, 4RAI, 4RO2, 4ZBM, 6CPV, 6FIZ
PMIDs: 12721630
Pfam: PF07885

1.A.1.21.2  Two pore domain potassium channel family protein of 122 aas and 2 TMSs.
Example: K+ channel of Anaerolineales bacterium [Bacteria, Chloroflexota]
Substrates: potassium(1+)
Protein: WP_116718986.1 - two pore domain potassium channel family protein - Anaerolineales bacterium - 3 TMS

1.A.1.21.3  Two pore domain potassium channel family protein of 140 aas and 2 TMSs.
Example: K+ channel of Methanosarcina mazei [Archaea, Euryarchaeota]
Protein: WP_048042267.1 - two pore domain potassium channel family protein - Methanosarcina mazei - 2 TMS

1.A.1.22.1  The cyclic nucleotide-gated K+ channel, MmaK. (Activated by cyclic AMP and cyclic GMP; inactivated at slightly acidic pH (Kuo et al., 2007))Gram-negative bacteria MmaK of Magnetospirillum magnetotacticum (Q2W0I8)
Substrates: potassium(1+)
Protein: Q2W0I8 - MmaK - Magnetospirillum magneticum (strain AMB-1 / ATCC 700264) - 6 TMS - Membrane / Multi-pass membrane protein
PMIDs: 16303747
Pfam: PF00027, PF00520

1.A.1.23.1  The pea symbiosis protein, essential for nodulation, mycorrhization, and Nod-factor-induced calcium spiking, SYM8 or DMI1. (Most similar to 1.A.1.13.2; 894aas; 4 TMSs between residues 136 and 339) (Edwards et al., 2007)PlantsSYM8 of Pisum sativum (Q4VY51)
Protein: SYM8 (Q4VY51) - Probable ion channel SYM8 - Pisum sativum (Garden pea) (Lathyrus oleraceus) - 4 TMS - Endoplasmic reticulum membrane / Multi-pass membrane protein
Pfam: PF06241

1.A.1.23.2  Root nuclear envelope CASTOR: homomeric ion channel (preference of cations such as K+ over anions) (Charpentier et al., 2008) (62% identical to 1.A.1.23.1).
Example: CASTOR of Lotus japonicus (Q5H8A6) [Plants]
Substrates: potassium(1+)
Protein: CASTOR (Q5H8A6) - Ion channel CASTOR - Lotus japonicus (Lotus corniculatus var. japonicus) - 4 TMS - Plastid / Multi-pass membrane protein
Structures: 6O6J, 6O7A, 6O7C
PMIDs: 15616514
Pfam: PF06241

1.A.1.23.3  POLLUX homomeric ion channel (preference for cations over anions) (Charpentier et al., 2008) (81% identical to 1.A.1.23.1).
Example: POLLUX of Lotus japonicus (Q5H8A5) [Plants]
Substrates: ion
Protein: POLLUX (Q5H8A5) - Ion channel POLLUX - Lotus japonicus (Lotus corniculatus var. japonicus) - 5 TMS - Plastid / Multi-pass membrane protein
PMIDs: 15616514
Pfam: PF06241

1.A.1.23.4  putative ion channel (N-terminal domain) protein with C-terminal TrkA-N domain (DUF1012); NAD-binding lipoprotein.
Example: Ion channel protein of Streptomyces coelicolor [Bacteria, Actinomycetota]
Substrates: ion
Protein: Q9FBZ5 - Putative lipoprotein - Streptomyces coelicolor (strain ATCC BAA-471 / A3(2) / M145) - 2 TMS

1.A.1.24.1  The cyclic nucleotide regulated K+ channel, CNR-K+ channel (412 aas)BacteriaCNR-K+ channel of Rhodopseudomonas palustris (Q02006)
Substrates: potassium(1+)
Protein: RPA4233 (Q02006) - Putative potassium channel protein RPA4233 - Rhodopseudomonas palustris (strain ATCC BAA-98 / CGA009) - 7 TMS - Cell membrane / Multi-pass membrane protein
PMIDs: 14704707, 1522059
Pfam: PF00027, PF00520

1.A.1.24.2  K+ channel protein homologue
Example: K+ channels protein homologue of Stigmatella aurantiaca (Q08U57) [Bacteria, Myxococcota]
Substrates: potassium(1+)
Protein: Q08U57 - Potassium channel protein - Stigmatella aurantiaca (strain DW4/3-1) - 5 TMS
Pfam: PF00520

1.A.1.24.3  Putative 6 TMS potassium channel
Example: Potassium ion channel of Myxococcus xanthus [Bacteria, Myxococcota]
Substrates: potassium(1+)
Protein: MXAN_RS28405 (Q1D027) - Transporter, cation channel family - Myxococcus xanthus (strain DK 1622) - 5 TMS

1.A.1.24.4  Putative K+ channel
Example: K channel of Cyanotheca (Synechococcus) sp PCC8801 [Bacteria, Cyanobacteriota]
Substrates: potassium(1+)
Protein: B7K3R7 - Ion transport 2 domain protein - Cyanothece sp. (strain PCC 8801) - 6 TMS

1.A.1.24.5  Cyclic nucleotide-gated K+ channel of 459 aas.
Example: Channel of Labenzia aggregata [Bacteria, Pseudomonadota]
Substrates: potassium(1+)
Protein: A0NP85 - Cyclic nucleotide-binding domain (CNMP-BD) protein - Labrenzia aggregata IAM 12614 - 4 TMS

1.A.1.24.6  Uncharacterized ion channel protein of 276 aas and 6 TMSs
Example: UP of Flavobacterium psychrolimnae [Bacteria, Bacteroidota]
Protein: WP_113634519.1 - ion transporter - Flavobacterium psychrolimnae - 6 TMS

1.A.1.25.1  The 6TMS bacterial cyclic nucleotide-regulated, voltage independent channel, MlotiK1 (Clayton et al., 2008).BacteriaMlotiK1 of Mesorhizobium loti (Q98GN8)
Protein: mll3241 (Q98GN8) - Cyclic nucleotide-gated potassium channel mll3241 - Mesorhizobium japonicum (strain LMG 29417 / CECT 9101 / MAFF 303099) (Mesorhizobium loti (strain MAFF 303099)) - 6 TMS - Cell membrane / Multi-pass membrane protein
Structures: 1U12, 1VP6, 2K0G, 2ZD9, 3BEH, 3CL1, 3CLP, 3CO2, 2KXL, 4CHV, 4CHW, 4MUV, 6EO1, 6I9D, 6IAX, 6QCY, 6QCZ, 6QD0, 6QD1, 6QD2, 6QD3, 6QD4
PMIDs: 11214968, 15550244, 18216238
Pfam: PF00027, PF07885

1.A.1.26.1  The rodent malaria parasite K+ channel, PfKch1 (929aas) (Ellekvist et al., 2008).EukaryotesKch1 of Plasmodium berghei (Q4YNK7)
Substrates: potassium(1+)
Protein: Q4YNK7 - Kch1 - Plasmodium berghei - 12 TMS - Membrane / Multi-pass membrane protein
PMIDs: 15637271
Pfam: PF07885

1.A.1.26.2  Voltage-gated potassium channel, KCh1, of 1966 aas with about 8 TMSs probably in a 2 (residues 20 - 80) + 6 (residues 550 - 780) TMS arrangement (Wunderlich 2022).
Example: KCh1 of Plasmodium falciparum [Eukaryota, Apicomplexa]
Substrates: potassium(1+)
Protein: K1 (Q8I5E6) - Potassium channel K1 - Plasmodium falciparum (isolate 3D7) - 10 TMS - Membrane / Multi-pass membrane protein

1.A.1.26.3  Uncharacterized protein of 1949 aas and 11 - 13 TMSs in a 2 + 8 - 10 +1 TMS arrangement (Wunderlich 2022).
Example: UP of Plasmodium falciparum [Eukaryota, Apicomplexa]
Substrates: potassium(1+)
Protein: PF3D7_1436100 (Q8ILA3) - Uncharacterized protein - Plasmodium falciparum (isolate 3D7) - 1 TMS

1.A.1.26.4  K+ channel (K2 gene) of 1461 aas and 8 TMSs with 2 N-terminal TMSs (residues 1 - 80) followed by 6 TMSs (residues 180 - 360). The remainder of the protein is hydrophilic (Desai 2024).
Example: K2 gene product of Plasmodium falciparum [Eukaryota, Apicomplexa]
Substrates: potassium(1+)
Protein: K2 (Q8IKI3) - Potassium channel K2 - Plasmodium falciparum (isolate 3D7) - 9 TMS - Membrane / Multi-pass membrane protein

1.A.1.27.1  Putative 4 TMS ion channel protein. TMSs 1-2 may not be homologous to TMSs 3-4 which probably form the channel.
Example: Hypothetic VIC family member of Streptomyces coelicolor [Bacteria, Actinomycetota]
Substrates: ion
Protein: O54192 - Putative membrane protein - Streptomyces coelicolor (strain ATCC BAA-471 / A3(2) / M145) - 4 TMS

1.A.1.27.2  Putative 4 TMS potassium ion channel protein. TMSs 1-2 may not be homologous to TMSs 3-4 which probably form the channel.
Example: Putative ion channel of Streptomyces coelicolor [Bacteria, Actinomycetota]
Substrates: ion
Protein: O86498 - Putative membrane protein - Streptomyces coelicolor (strain ATCC BAA-471 / A3(2) / M145) - 4 TMS

1.A.1.27.3  Uncharacterized protein of 114 aas
Example: UP of Rhizobium meliloti [Bacteria, Pseudomonadota]
Protein: Q92ZS8 - Uncharacterized protein - Rhizobium meliloti (strain 1021) (Ensifer meliloti) - 4 TMS

1.A.1.27.4  Uncharacterized protein of 148 aas and 3 or 4 TMSs
Example: UP of Marinobacter hydrocarbonoclasticus [Bacteria, Pseudomonadota]
Protein: H8WCB7 - Putative membrane protein - Marinobacter hydrocarbonoclasticus ATCC 49840 - 4 TMS

1.A.1.28.1  Putative K+ channel
Example: Putative K+ channel of Klebsiella varicola (D3RJS6) [Bacteria, Pseudomonadota]
Substrates: potassium(1+)
Protein: D3RJS6 - Ion transport 2 domain protein - Klebsiella variicola (strain At-22) - 5 TMS

1.A.1.28.2  Putative K+ channel
Example: Putative K+ channel of Pseudomonas fluorescens (C3K1P0) [Bacteria, Pseudomonadota]
Substrates: potassium(1+)
Protein: C3K1P0 - Hypothetical membrane protein - Pseudomonas fluorescens (strain SBW25) - 6 TMS

1.A.1.28.3  Thylakoid membrane 6 TMS voltage-sensitive K+ channel, SnyK; important for photosynthesis (Checchetto et al. 2012).
Example: SynK of Synechocystis sp. [Bacteria, Cyanobacteriota]
Substrates: potassium(1+)
Protein: Q55815 - Slr0498 protein - Synechocystis sp. (strain PCC 6803 / Kazusa) - 7 TMS

1.A.1.28.4  Putative voltage-dependent K+ channel
Example: K+ channel of Vibrio alginolyticus [Bacteria, Pseudomonadota]
Substrates: potassium(1+)
Protein: M2TPV1 - Voltage-dependent potassium channel - Vibrio alginolyticus E0666 - 7 TMS

1.A.1.28.5  Putative voltage-dependent K+ channel
Example: K+ channel of E. coli [Bacteria, Pseudomonadota]
Substrates: potassium(1+)
Protein: F4MCJ0 - Putative uncharacterized protein - Escherichia coli UMNK88 - 7 TMS

1.A.1.28.6  Putative voltage-dependent K+ channel
Example: K+ channel of Acinetobacter baumannii [Bacteria, Pseudomonadota]
Substrates: potassium(1+)
Protein: K6KRX2 - Ion channel - Acinetobacter baumannii OIFC111 - 6 TMS

1.A.1.28.7  Uncharacterized protein of 228 aas and 6 TMSs
Example: UP of Methanoculleus bourgensis (Methanogenium bourgense) [Archaea, Euryarchaeota]
Protein: I7LJ17 - Uncharacterized protein - Methanoculleus bourgensis (strain ATCC 43281 / DSM 3045 / OCM 15 / MS2) - 7 TMS

1.A.1.28.8  Two pore domain potassium channel family protein of 246 aas and 6 TMSs.
Example: Putative K+ channel of Planctomycetes bacterium [Bacteria, Planctomycetota]
Substrates: potassium(1+)
Protein: RLS65150 - RLS65150.1 two pore domain potassium channel family protein - Planctomycetes bacterium - 6 TMS

1.A.1.29.1  The 2 - 4 TMS K+ channel, LctB (Wolters et al. 1999).
Example: LctB of Bacillus stearothermophilus [Bacteria, Bacillota]
Substrates: potassium(1+)
Protein: lctB (P06550) - Protein LctB - Geobacillus stearothermophilus (Bacillus stearothermophilus) - 3 TMS - Cell membrane / Multi-pass membrane protein
PMIDs: 3029705
Pfam: PF07885

1.A.1.29.2  Uncharacterized protein of 481 aas and 2 TMSs. (Pfam CL0030)
Example: UP of Pyrococcus furiosus [Archaea, Euryarchaeota]
Protein: Q8U058 - Uncharacterized protein - Pyrococcus furiosus (strain ATCC 43587 / DSM 3638 / JCM 8422 / Vc1) - 3 TMS

1.A.1.29.3  Uncharacterized protein of 326 aas and 2 TMSs
Example: UP of Pseudoalteromonas luteoviolacea [Bacteria, Pseudomonadota]
Protein: V4HHT4 - Uncharacterized protein - Pseudoalteromonas luteoviolacea 2ta16 - 3 TMS

1.A.1.29.4  C-terminal 2 TMS channel protein of 723 aas with 5 N-terminal pentapeptide repeats in a YjbI domain of unknown function
Example: Channel protein of Natrinema altunense [Archaea, Euryarchaeota]
Protein: L9ZDR4 - Uncharacterized protein - Natrinema altunense JCM 12890 - 4 TMS

1.A.1.29.5  Ion transport 2 domain-containing protein of 345 aas and 2 TMSs
Example: Ion transport 2 domain-containing protein of Halococcus salifodinae [Archaea, Euryarchaeota]
Substrates: ion
Protein: M0MYF1 - Ion transport 2 domain-containing protein - Halococcus salifodinae DSM 8989 - 3 TMS

1.A.1.29.6  Putative cation transporting channel-2 of 288 aas with 2 N-terminal TMSs (Hug et al. 2016).
Example: Channel-2 of Candidatus Peribacter riflensis [Bacteria, Candidatus Peregrinibacteria]
Substrates: cation
Protein: ALM14528 - ALM14528.1 Ion transport 2 domain protein - Candidatus Peribacter riflensis - 2 TMS

1.A.1.29.7  Putative K+ channel of 317 aas and 2 TMSs with a central P-loop.
Example: K+ channel of Candidatus Woesearchaeota archaeon (marine sediment metagenome) [Archaea, Candidatus Woesearchaeota]
Substrates: potassium(1+)
Protein: RLE37864.1 - hypothetical protein DRJ17_05575 - Candidatus Woesearchaeota archaeon - 3 TMS

1.A.1.30.1  Uncharacterized putative chloride channel protein of 219 aas and 2 TMSs.
Example: UP of Vibrio phage 1.081.O._10N.286.52.C2 [Viruses, Heunggongvirae, Uroviricota]
Substrates: chloride
Protein: AUR85893.1 - TMhelix containing protein - Vibrio phage 1.081.O._10N.286.52.C2 - 3 TMS

1.A.1.31.1  Uncharacterized VIC superfamily member of 230 aas and 6 or 7 TMSs (Anwar and Samudrala 2018).
Example: Eukaryota Entamoebidae UP of Entamoeba histolytica

1.A.1.201.52  
Substrates: diphenylmethane-4,4'-diisocyanate